A KEGG ortholog group

Reactions catalysed:
  1-Hydroxy-2-naphthaldehyde + NAD+ + H2O <=> 1-Hydroxy-2-naphthoate + NADH + H+ (R05649)

Pathways:
  Polycyclic aromatic hydrocarbon degradation (map00624)
  Metabolic pathways (map01100)
  Microbial metabolism in diverse environments (map01120)
  Degradation of aromatic compounds (map01220)

The ortholog described above: aldehyde dehydrogenase
KEGG ortholog K11947
Symbol: nidD
EC: 1.2.1.-

References:
  Pagnout C et al. Isolation and characterization of a gene cluster involved in PAH degradation in Mycobacterium sp. strain SNP11: expression in Mycobacterium smegmatis mc(2)155. Res Microbiol 158:175-86 (2007) doi:10.1016/j.resmic.2006.11.002
  Stingley RL et al. Molecular characterization of a phenanthrene degradation pathway in Mycobacterium vanbaalenii PYR-1. Biochem Biophys Res Commun 322:133-46 (2004) doi:10.1016/j.bbrc.2004.07.089
